A hypothetical model of how PRV modulates the NFKB signaling axis, based on the findings obtained in the current work
Pseudorabies Virus Infection of Epithelial Cells Leads to Persistent but Aberrant Activation of the NF-κB Pathway, Inhibiting Hallmark NF-κB-Induced Proinflammatory Gene Expression. Nicolás Romero, et al. J Virol. 2020 May;94(10):e00196-20. PMC7199412, F10

Schematic representation of a hypothetical model of how PRV modulates the NF-κB signaling axis, based on the findings obtained in the current work.
